Candidate Homo sapiens genes, from OCR of the figure and alias matching: NLRP3, IRAK4, IL1B

Caption: Initiation of the inflammatory response to monosodium urate crystals (MSU) by the innate immune system. MSU are recognized as danger-associated molecular patterns (DAMPs) by innate immune receptors, including Toll-like receptors (TLRs), on monocytes. A dual signaling process begins. One pathway, involving the adapter protein used by TLRs, MyD88 (myeloid differentiation primary response gene 88), leads to translocation of activated NFκ-β (nuclear factor κ-β) to the nucleus where it activates transcription of pro-IL-1β. Simultaneously, phagocytosis of MSU and processing by the phagosome and lysosome results in assembly and activation of the NLRP3 inflammasome in a cathepsin-B and K+ flux dependent fashion. As a result, pro-caspase-1 is cleaved to active caspase-1, which in turn cleaves the nascent pro-IL-1β to its active form, which is secreted into the cellular milieu. (IL-18 is released in a similar fashion.) Binding of IL-1β to its receptors on local macrophages and synoviocytes activates a signaling pathway that includes MyD88 and IRAK-4 (ILR1-receptor associated kinase), resulting in NFκ-β activation and translocation to the nucleus. There, NFκ-β mediates transcription of multiple inflammatory cytokines and chemokines, thus greatly amplifying the original danger signal. Other cells are recruited to the area, including neutrophils, and a full blown attack of gout ensues. ASC, apoptosis-associated speck-like protein containing a CARD; CARD, caspase recruitment domain.
Paper: Latest evidence on gout management: what the clinician needs to know. Christopher M. Burns, et al. Ther Adv Chronic Dis. 2012 Nov;3(6):271-286. PMC3539261, Figure 2
Pathway figure: Initiation of the inflammatory response to monosodium urate crystals (MSU) by the innate immune system
